Reaction: Phosphate + alpha,alpha-Trehalose <-> alpha-D-Glucose 1-phosphate + alpha-D-Glucose (SABIO-RK)
KEGG Reaction: R07265
MetaNetX Reaction: MNXR149844
Rhea Reaction: 16257 16260 16259 16258
MetaCyc Reaction: RXN-4441

Pleurotus sajor-caju: alpha,alpha-trehalose phosphorylase (configuration-retaining) (EC 2.4.1.231), TP (Q9UV63). Source: Cloning and characterization of a gene encoding trehalose phosphorylase (TP) from Pleurotus sajor-caju (PMID 12880768).
  - Phosphate + alpha,alpha-Trehalose => alpha-D-Glucose + alpha-D-Glucose 1-phosphate; recombinant; pH 7, 30 °C; concentration(Phosphate) 0.04 M, concentration(alpha,alpha-Trehalose) 0.2 M, Km(Phosphate) 0.0054 M, Km(alpha,alpha-Trehalose) 0.0748 M
  - alpha-D-Glucose 1-phosphate + alpha-D-Glucose => alpha,alpha-Trehalose + Phosphate; recombinant; pH 6.4, 30 °C; concentration(alpha-D-Glucose 1-phosphate) 0.1 M, Km(alpha-D-Glucose 1-phosphate) 0.0446 M, Km(alpha-D-Glucose) 0.0343 M, concentration(alpha-D-Glucose) 1 M